Protein: Axin1 (axin 1)
Species: Mus musculus
Database: PhosphoSitePlus regulatory sites
Protein type: Adaptor/scaffold; Tumor suppressor
UniProt: O35625

Modified sites with a known effect (6):
- S157 phosphorylation: LDSNGIVsRQTKPAT | domain RGS | function: molecular association, regulation | process: cell cycle regulation | protein binding: TUBG1 (disrupted) | note: S157A mutant leads to an increased number of multi-centrosome containing mitotic cells; regulates centrosome duplication | PMID 23155463
- T160 phosphorylation: NGIVSRQtKPATKSF | domain RGS | function: molecular association, regulation | process: signaling pathway regulation | protein binding: CTNNB1 (disrupted); APC (disrupted); BTRC (disrupted) | note: activates Wnt/beta-catenin signaling | PMID 25735981
- T480 phosphorylation: HVQRVMRtPGCQSPG | domain Axin_b-cat_bind | function: activity, induced; molecular association, regulation; intracellular localization | process: cell differentiation, induced; cytoskeletal reorganization | protein binding: GSK3B (induced) | note: axon formation; Phosphorylation plays a role in the activation of axin to modulate Lef/Tcf signaling.  Phosphorylation by GSK3beta also leads to increased direct binding of beta-catenin in vitro.; nuclear localization | PMID 10581160; 21940452; 23972596
- S485 phosphorylation: MRTPGCQsPGPGHRS | domain Axin_b-cat_bind | function: activity, induced | note: Phosphorylation plays a role in the activation of axin to modulate Lef/Tcf signaling.  Phosphorylation by GSK3beta also leads to increased direct binding of beta-catenin in vitro. | PMID 10581160
- K858 sumoylation: FEEKIIGkVEKVD__ | domain DIX | function: protein stabilization; enzymatic activity, induced | note: induces JNK activity; prevents ubiquitination | PMID 12223491; 18632848
- K861 sumoylation: KIIGKVEkVD_____ | function: protein stabilization; enzymatic activity, induced | note: induces JNK activity; prevents ubiquitination | PMID 12223491; 18632848
